Organism: Homo sapiens

Regulation collected from pathway and interaction resources:
1. CEBPA (CCAAT/enhancer-binding protein alpha) induces transcription of [this gene product] [ExTRI, NTNU.Curated, PAZAR, TFactS, DoRothEA confidence A; PMID 1620113]

Intercellular roles and location: intracellular

Target: ADH1B
Identifier: P00325
Protein name: Alcohol dehydrogenase 1B